Module: APC/C complex
KEGG module M00389
Type: Structural complex
This entry has been withdrawn from the current release.

Required orthologs, block by block
1) complex of anaphase-promoting complex subunit 11 (APC11, ANAPC11, K03358) + anaphase-promoting complex subunit 2 (APC2, ANAPC2, K03349) + [cell division cycle 20, cofactor of APC complex (CDC20, K03363) or cell division cycle 20-like protein 1, cofactor of APC complex (CDH1, FZR1, K03364)] + anaphase-promoting complex subunit 1 (APC1, ANAPC1, K03348) + anaphase-promoting complex subunit 3 (APC3, CDC27, K03350) + anaphase-promoting complex subunit 4 (APC4, ANAPC4, K03351) + anaphase-promoting complex subunit 5 (APC5, ANAPC5, K03352) + anaphase-promoting complex subunit 6 (APC6, CDC16, K03353) + [anaphase-promoting complex subunit 7 (APC7, ANAPC7, K03354) or anaphase-promoting complex subunit 9 (APC9, K03356)] + anaphase-promoting complex subunit 8 (APC8, CDC23, K03355) + anaphase-promoting complex subunit 10 (APC10, ANAPC10, K03357) + [anaphase-promoting complex subunit 12 (APC12, CDC26, K03359) or anaphase-promoting complex subunit 13 (APC13, ANAPC13, K12456)] Genes: human ANAPC11, ANAPC2, CDC20, FZR1, ANAPC1, CDC27, ANAPC4, ANAPC5, CDC16, ANAPC7, CDC23, ANAPC10, CDC26, ANAPC13; budding yeast APC11, APC2, CDC20, CDH1, APC1, CDC27, APC4, APC5, CDC16, APC9, CDC23, DOC1, CDC26; Arabidopsis APC11, APC2, CDC20.2, CDC20.1, CDC20.4, CDC20.3, CDC20.5, AT5G27945, CCS52A2, FZR2, FZR3, EMB2771, HBT, CDC27a, APC4, AT1G06590, APC6, APC7, APC8, APC10, BNS.

Logical definition
K03358+K03349+(K03363,K03364)+K03348+K03350+K03351+K03352+K03353+(K03354,K03356)+K03355+K03357+(K03359,K12456)
